KLF16 (Homo sapiens): relations recorded in PhosphoSitePlus

KLF16 has its phosphorylation controlled by SRC [PMID 22203677].